A model to depict Tollip cooperating with Smad7 to mediate degradation of the TGFB receptor complex
Tollip, an Intracellular Trafficking Protein, Is a Novel Modulator of the Transforming Growth Factor-β Signaling Pathway. Lu Zhu, et al. J Biol Chem. 2012 Nov 16;287(47):39653-39663. PMC3501082, F7

A model to depict Tollip cooperating with Smad7 to mediate degradation of the TGF-β receptor complex. Tollip is recruited to TGF-β receptor complex by its interaction with Smad7 via its C2 domain. Tollip then forms a complex with ubiquitinated TβRI via its two ubiquitin-associated domains: CUE and TBD. The complex is trafficked to the endosomes through the endosomes-targeting domain of Tollip and then undergoes protein degradation.

Possible Homo sapiens genes, matched automatically to the figure's text: TBR1, TOLLIP, C2, SMAD7
